Reaction: 6-methyl-3-hydroxy-heptanoyl-ACP (MNXM10367) = 6-methyl-trans-hept-2-enoyl-ACP (MNXM8196) + H2O (WATER)
Not balanced or not checked.
Compounds:
- 6-methyl-3-hydroxy-heptanoyl-ACP (MNXM10367; seedM:cpd11551)
- 6-methyl-trans-hept-2-enoyl-ACP (MNXM8196; seedM:cpd11552)
- H2O (WATER; mnx:WATER), H2O, charge 0, SMILES [H]O[H]

The same reaction in each source database:
- ModelSEED: 6-methyl-3-hydroxy-heptanoyl-ACP = H2O + 6-methyl-trans-hept-2-enoyl-ACP

Names: 6-methyl-3-hydroxy-heptanoyl-ACP hydro-lyase
EC numbers: 4.2.1.0
Source identifiers: ModelSEED rxn05415
MetaNetX MNXR134912
